Organism: Persephonella marina (strain DSM 14350 / EX-H1)

Member: 7-cyano-7-deazaguanine synthase, gene queC (PERMA_1976), UniProt C0QST3, EC 6.3.4.20
  7-carboxy-7-carbaguanine + NH4(+) + 2 ATP => 7-cyano-7-carbaguanine + 2 AMP + 2 diphosphate + 2 H(+) [RHEA:27982]
  7-carboxy-7-carbaguanine + ATP + H(+) => 7-carboxyadenylyl-7-carbaguanine + diphosphate [RHEA:85175]
  7-carboxyadenylyl-7-carbaguanine + NH4(+) => 7-amido-7-carbaguanine + AMP + 2 H(+) [RHEA:85179]
  7-amido-7-carbaguanine + ATP => 7-iminomethyladenylyl-7-carbaguanine + diphosphate [RHEA:85183]
  7-iminomethyladenylyl-7-carbaguanine => 7-cyano-7-carbaguanine + AMP + H(+) [RHEA:85187]
  Cofactors: Zn(2+)
  Function: Catalyzes the ATP-dependent conversion of 7-carboxy-7-deazaguanine (CDG) to 7-cyano-7-deazaguanine (preQ(0)).
  Evidence for the pathway: by sequence model

Pathway: 7-cyano-7-deazaguanine biosynthesis (purine metabolism) in Persephonella marina (strain DSM 14350 / EX-H1).
